A mathematical model

Component P
  values: P = 3 picomolar
  d(P)/dtime = k1_ * Ca + k2_ * Ci + D - (k1 * Ra * P + k2 * Ri * P + kcl * P)
Component Ra
  values: Ra = 16.9 picomolar
  d(Ra)/dtime = k1_ * Ca + k3 * Ri - (k1 * Ra * P + k3_ * Ra)
Component Ri
  values: Ri = 1.7 picomolar
  d(Ri)/dtime = k2_ * Ci + k3_ * Ra - (k2 * Ri * P + k3 * Ri)
Component Ca
  values: Ca = 0.0004 picomolar
  d(Ca)/dtime = k1 * Ra * P + k4 * Ci - (k1_ * Ca + k4_ * Ca)
Component Ci
  values: Ci = 0.05 picomolar
  d(Ci)/dtime = k2 * Ri * P + k4_ * Ca - (k2_ * Ci + k4 * Ci)
Component rho
  rho = (Ra + Ca) / (Ra + Ca + Ri + Ci)
Component model_parameters
  values: k1 = 1e-06 second order rate constant, k1_ = 0.001 first order rate constant, k2 = 1e-07 second order rate constant, k2_ = 0.001 first order rate constant, k3 = 0.001 first order rate constant, k3_ = 0.0001 first order rate constant, k4 = 0.002 first order rate constant, k4_ = 0.4 first order rate constant, kcl = 0.005 first order rate constant, De = 0 flux, dmax = 7.5 flux, dmin = 0 flux, tau_on = 0.5 hour, tau_off = 0.5 hour, j = 9
  D = De + Dd
  cycle_length = tau_on + tau_off
  time_hour = time * 1 / 3600
  Dd = {dmin if time_hour / cycle_length >= j; dmax if time_hour - floor(time_hour / cycle_length) * cycle_length >= 0 and time_hour - floor(time_hour / cycle_length) * cycle_length < tau_on; dmin if time_hour - floor(time_hour / cycle_length) * cycle_length >= tau_on and time_hour - floor(time_hour / cycle_length) * cycle_length < cycle_length}

This is Response to continuous and pulsatile PTH dosing: a mathematical model for parathyroid hormone receptor kinetics (CellML model, repository ModelEngineering/ExplorerSB).

Publication: PMID 15921971

This CellML version of the model has been checked in COR and OpenCell. The units have been checked and are correct and are consistent. The model runs in COR and Opencell to it recreate the published results. This version recreates pulsatile PTH dosing at high doses.
ABSTRACT: In this paper, we propose a mathematical model for parathyroid hormone receptor (PTH1R) kinetics, focusing on the receptor's response to PTH dosing to discern bone formation responses from bone resorption. The PTH1R is a major target for new osteoporosis treatments, as pulsatile PTH dosing has been shown to induce net bone formation in both animals and humans, and PTH(1-34) was recently FDA approved for the treatment of post-menopausal osteoporosis. PTH has also been shown to cause net bone loss when given continuously, so that the net action of PTH on bone is dependent on the dosing pattern. We have developed a simplified two-state receptor kinetics model for the PTH1R, based on the concepts of Segel et al., to distinguish the activity of active and inactive receptor and receptor-ligand complexes. The goal is to develop a plausible model of the minimal essential biological relationships necessary for understanding the responses to PTH dosing. A two-state model is able to effectively discriminate between continuous and pulsatile PTH dosing using the active species as surrogates for the downstream anabolic response. For continuous PTH dosing, the model predicts a desensitized system dominated by the inactive receptor and complex, consistent with downstream net bone loss that has been demonstrated experimentally. Using pulsatile PTH dosing, the model system predicts a highly sensitized state dominated by the active receptor and complex, corresponding to net bone formation. These results are consistent with the hypothesis that the kinetics of the receptor plays a critical role in the downstream effects of PTH dosing. Moreover, these results indicate that within a range of biologically relevant PTH doses, the two-state model is able to capture the differential behavior of the system for both continuous and pulsatile PTH dosing. The development of such a model provides a rational basis for developing more biologically extensive models that may support the design of optimal dosing strategies for PTH-based anti-osteoporosis treatments. Moreover, this model provides a unique starting point from which to design experiments investigating PTH receptor biology.
The original paper reference is cited below:
Response to continuous and pulsatile PTH dosing: a mathematical model for parathyroid hormone receptor kinetics, Laura K. Potter, Larry D. Greller, Carolyn R. Cho, Mark E. Nuttall, George B. Stroup, Larry J. Suva, and Frank L. Tobin, 2005, Bone, 37, 159-169. PubMed ID: 15921971